DTTP biosynthesis in Escherichia coli O45:K1 (strain S88 / ExPEC)

Class: Pyrimidine metabolism

Member: Thymidylate synthase, gene thyA (ECS88_3122), UniProt B7MLH3, EC 2.1.1.45
  dUMP + (6R)-5,10-methylene-5,6,7,8-tetrahydrofolate = 7,8-dihydrofolate + dTMP [RHEA:12104]
  Location: Cytoplasm
  Function: Catalyzes the reductive methylation of 2'-deoxyuridine-5'-monophosphate (dUMP) to 2'-deoxythymidine-5'-monophosphate (dTMP) while utilizing 5,10-methylenetetrahydrofolate (mTHF) as the methyl donor and reductant in the reaction, yielding dihydrofolate (DHF) as a by-product. This enzymatic reaction provides an intracellular de novo source of dTMP, an essential precursor for DNA biosynthesis.
  Evidence for the pathway: by sequence model
